Propamocarb hydrochloride
KEGG compound C18421

Properties
  Formula: C9H21N2O2. Cl
  Exact mass: 224.1292
  Mol weight: 224.73

Classification
  Pesticides > Pesticides > Fungicides > Carbamate fungicides

Cross-references
  CAS: 25606-41-1
  PubChem: 124489095
  ChEBI: 81735
